SUF8 (SGD:S000006682)
GO-CAM causal activity model. Organism: Saccharomyces cerevisiae S288C.

Annotated activities:
- SUF8 acts in translational elongation [curator inference: PMID 9023104]
- SUF8 has triplet codon-amino acid adaptor activity [match to sequence model: PMID 9023104]
Other statements:
- SUF8 (located in cytosol) [curator inference: PMID 9023104]